MNXR163114: Sulphation of thiomethyl-sulphoxide-conjugate of acetaminophen in hepatocytes

Reaction: adenosine 3',5'-bisphosphate (MNXM1103458) + Thiomethyl-sulphoxide-acetaminophen-sulphate (MNXM744956) = 3'-phosphoadenylyl sulfate (MNXM1104555) + Thiomethyl-sulphoxide-conjugate-acetaminophen (MNXM744918)
Mass and charge balanced.

The same reaction in each source database:
- BiGG TSACMSULhc (Sulphation of thiomethyl-sulphoxide-conjugate of acetaminophen in hepatocytes): H+ + Adenosine 3',5'-bisphosphate + Thiomethyl-sulphoxide-acetaminophen-sulphate = 3'-Phosphoadenylyl sulfate + Thiomethyl-sulphoxide-conjugate-acetaminophen
- VMH TSACMSULhc: Phosphoadenosine phosphosulfate + thiomethyl-sulphoxide-conjugate-acetaminophen => h + adenosine 3,5-bismonophosphate(4-) + thiomethyl-sulphoxide-acetaminophen-sulphate
